L-isoleucine biosynthesis in Synechocystis sp. (strain ATCC 27184 / PCC 6803 / Kazusa)

Class: Amino-acid biosynthesis

Sub-pathway: 2-oxobutanoate from pyruvate
Step 1 of 3: (R)-citramalate synthase, gene cimA (sll1564), UniProt P74269, EC 2.3.3.21
  pyruvate + acetyl-CoA + H2O = (3R)-citramalate + CoA + H(+) [RHEA:19045]
  Function: Catalyzes the condensation of pyruvate and acetyl-coenzyme A to form (R)-citramalate.
  Evidence for the pathway: by similarity

Sub-pathway: L-isoleucine from 2-oxobutanoate
Step 1 of 4: Acetolactate synthase small subunit, gene ilvH (sll0065), UniProt Q55141, EC 2.2.1.6
  2 pyruvate + H(+) = (2S)-2-acetolactate + CO2 [RHEA:25249]
Step 2 of 4: Ketol-acid reductoisomerase (NADP(+)), gene ilvC (sll1363), UniProt P29107, EC 1.1.1.86
  (2R)-2,3-dihydroxy-3-methylbutanoate + NADP(+) = (2S)-2-acetolactate + NADPH + H(+) [RHEA:22068]
  (2R,3R)-2,3-dihydroxy-3-methylpentanoate + NADP(+) = (S)-2-ethyl-2-hydroxy-3-oxobutanoate + NADPH + H(+) [RHEA:13493]
  Cofactors: Mg(2+)
  Function: Involved in the biosynthesis of branched-chain amino acids (BCAA). Catalyzes an alkyl-migration followed by a ketol-acid reduction of (S)-2-acetolactate (S2AL) to yield (R)-2,3-dihydroxy-isovalerate. In the isomerase reaction, S2AL is rearranged via a Mg-dependent methyl migration to produce 3-hydroxy-3-methyl-2-ketobutyrate (HMKB). In the reductase reaction, this 2-ketoacid undergoes a metal-dependent reduction by NADPH to yield (R)-2,3-dihydroxy-isovalerate.
  Evidence for the pathway: by sequence model
Step 3 of 4: Dihydroxy-acid dehydratase, gene ilvD (slr0452), UniProt P74689, EC 4.2.1.9
  (2R)-2,3-dihydroxy-3-methylbutanoate => 3-methyl-2-oxobutanoate + H2O [RHEA:24809]
  (2R,3R)-2,3-dihydroxy-3-methylpentanoate => (S)-3-methyl-2-oxopentanoate + H2O [RHEA:27694]
  Cofactors: [2Fe-2S] cluster, Mg(2+)
  Evidence for the pathway: by sequence model
Step 4 of 4: Probable branched-chain-amino-acid aminotransferase, gene ilvE (slr0032), UniProt P54691, EC 2.6.1.42
  L-leucine + 2-oxoglutarate = 4-methyl-2-oxopentanoate + L-glutamate [RHEA:18321]
  L-isoleucine + 2-oxoglutarate = (S)-3-methyl-2-oxopentanoate + L-glutamate [RHEA:24801]
  L-valine + 2-oxoglutarate = 3-methyl-2-oxobutanoate + L-glutamate [RHEA:24813]
  Cofactors: pyridoxal 5'-phosphate
  Function: Acts on leucine, isoleucine and valine.
